# Dermatan sulfate
KEGG compound C00426

## Properties
Formula: (C14H18NO11R3)n

## Reactions
Dermatan sulfate + H2O <=> Dermatan sulfate + G13041 (R07820, EC 3.2.-.-)

## Pathways
Glycosaminoglycan degradation (map00531)
Metabolic pathways (map01100)
Proteoglycans in cancer (map05205)

## Modules
Dermatan sulfate degradation (M00076)

## Networks
Glycosaminoglycan degradation (nt06012)
Lysosome (nt06551)

## Classification
Anatomical Therapeutic Chemical (ATC) classification > B BLOOD AND BLOOD FORMING ORGANS > B01 ANTITHROMBOTIC AGENTS > B01A ANTITHROMBOTIC AGENTS > B01AX Other antithrombotic agents > B01AX04 Dermatan sulfate

## Comment
Generic compound in reaction hierarchy
R = SO3- or H
ATC code: B01AX04

## Cross-references
CAS: 24967-94-0
PubChem: 3716
ChEBI: 18376
J-GLOBAL: J290.950B
